The Borrelia Porin p13 (BP-p13) Family (TC 1.B.36)
==================================================

Transporter Classification Database family. Class 1: Channels/Pores; subclass 1.B: β-Barrel Porins.

A single functionally characterized protein, the p13 gene product of Borrelia burgdorferi serves as the prototype for the BP-p13 family. This protein is a 13 kDa integral outer membrane protein. Channel-forming activity has been demonstrated both in vivo and in vitro. The protein has been purified, and channel-forming activity was reconstituted in a lipid bilayer. The single channel conductance in 1 M KCl of 3.5 nS was the same as the porin activity lost in a p13 null mutant. The channel is cation-selective but voltage-independent. Surprisingly, this protein exhibits three peaks of hydrophobicity with a breath of about 20 residues in addition to the N-terminal leader sequence. Only short regions are predicted to be of β-structure. Therefore, it is not clear that it is a β-structured porin. However, its presence in the outer membrane has been documented (Ostberg et al., 2002). Eight paralogues are found in B. burgdorferi, and other Borrelia species have close homologues (Pinne et al., 2004).

The Borrelia burgdorferi genome exhibits redundancy, with many plasmid-carried genes belonging to paralogous gene families. The chromosomally located p13 gene which codes for a channel-forming protein belongs to paralog family 48, which consists of eight additional genes. Of the paralogous genes from family 48, the BBA01 gene has the highest similarity to p13. The BBA01 protein, like P13, is posttranslationally processed at its C terminus. BBA01 is a channel-forming protein with properties similar to those of P13. The single-channel conductance of about 3.5 nS, formed by BBA01, is comparable to that of P13, which together with the high degree of sequence similarity suggests that the two proteins have similar and interchangeable functions (Pinne et al., 2006).

P13 shows a general (non-specific) channel-forming activity of 0.6 nanosiemens in 1 m KCl, has no preference for either cations or anions and shows no voltage-gating up to ±100 mV. The native P13 protein complex has a high molecular mass of about 300 kDa and is composed only of P13 monomers. The channel diameter is about 1.4 nm with a 400-Da molecular mass cut-off (Bárcena-Uribarri et al. 2014).

The reaction catalyzed by the p13 protein is:

Small molecules (out) ⇌ small molecules (periplasm)